MNXR197820: 2,3-Dihydroxybenzoate:oxygen 3,4-oxidoreductase (decyclizing)

Reaction: 3-Carboxy-2-hydroxymuconate semialdehyde + H(+) = 2,3-dihydroxybenzoate + O2
Mass and charge balanced.
Compounds:
- 3-Carboxy-2-hydroxymuconate semialdehyde (MNXM1371578; seedM:cpd02732), C7H4O6, charge -2, SMILES O=CCC=C(C(=O)[O-])C(=O)C(=O)[O-]
- H(+) (MNXM1; mnx:PROTON), H, charge 1, SMILES [H+]
- 2,3-dihydroxybenzoate (MNXM455; chebi:36654), C7H5O4, charge -1, SMILES O=C([O-])C1=C(O)C(O)=CC=C1
- O2 (MNXM735438; chebi:15379), O2, charge 0, SMILES O=O
EC numbers: 1.13.11.14 (2,3-dihydroxybenzoate 3,4-dioxygenase)

The same reaction in each source database:
- ModelSEED rxn01096 (2,3-Dihydroxybenzoate:oxygen 3,4-oxidoreductase (decyclizing); 2,3-dihydroxybenzoate 1,2-dioxygenase; 2,3-dihydroxybenzoate 3,4-dioxygenase; 2,3-dihydroxybenzoate oxygenase; 2,3-dihydroxybenzoate:oxygen 3,4-oxidoreductase (decyclizing); 2,3-dihydroxybenzoic oxygenase; R01507; o-pyrocatechuate oxygenase): O2 + 2,3-Dihydroxybenzoate = H+ + 3-Carboxy-2-hydroxymuconate semialdehyde
